Possible Homo sapiens genes, matched automatically to the figure's text: CASP2, NOX4, CASP3, CASP4, CASP14, CASP1, NCF2, DUOX2, NOX1, AIFM1, CASP5, CASP9, NCF4, CYBB, CASP8, DUOX1, NOX3, CASP10, CASP12, NOX5, RAC1, CYBA, CASP7, CASP6, NOS3, CIT, NCF1

Caption: Reactions of peroxynitrite leading to either apoptotic or necrotic cell death. NO and RNS may potentially prevent hepatocyte apoptosis as well as promote either necrotic or apoptotic cell death. The following mechanisms have been proposed. With regard to NO, RNS and prevention of apoptosis, the main molecular mechanisms resulting in an anti-apoptotic effect, related to S-nitrosating species, include [-]: stimulation of guanylate cyclase, leading to increased cyclic guanine monophosphate levels; the evolutionarily conserved inhibition of caspases by potentially reversible S-nitrosation of a critical cysteine residue at the caspase active site; activation of the Ras/Erk1/2 pro-survival pathway, which may result in activation of mitogen and stress activated kinase 1 (MSK1) and pp90 ribosomal S6 kinase (RSK), which in turn may inactivate the pro-apoptotic protein Bad or up-regulate anti-apoptotic proteins of the Bcl-2 family []; RNS also possibly acting by inhibiting leukocyte adhesion through S-nitrosation of critical -SH groups exposed by activated neutrophils and macrophages []. NO and RNS may prevent or promote cell death in relation to intracellular and intramitochondrial (because of mitochondrial NOS) levels of GSH and the concomitant cellular levels of transition metal ions. Moreover, NO may also lead to up-regulation of heme oxygenase 1 (HO-1) in hepatocytes and this may serve as a cytoprotective event [,]. The dark (that is, damaging) side of NO and RNS: in the presence of higher levels of ROS, the right NO/superoxide ratio or levels of molecular oxygen, NO may lead again to generation of highly reactive RNS, such as N2O3 or ONOO- at levels that are able to induce more aggressive oxidation, nitrosation/S-nitrosation and nitration of different biological macromolecules, potentially leading either to necrotic or apoptotic cell death. If NO-dependent pro-apoptotic mechanisms are concerned, the following have been shown to have a major role, with some again depending on S-nitrosating species: RNS and so called NO+ -carriers (nitrosating species) may result in activation of JNK, which, as previously reported for ROS, may sustain induction of apoptosis; NO, if generated at high levels in mitochondria, may result in ubiquinol auto-oxidation with concomitant production of superoxide, hydrogen peroxide and ONOO-, species that may be responsible for irreversible damage to complexes I and II of the respiratory chain, inhibition of ATP synthesis and eventually cytochrome c release and induction of caspase-dependent apoptosis. It should also be noted that, in the presence of significant redox stress, NO can potentiate damaging effects, resulting in a scenario of necrotic cell death rather than apoptosis. This is likely to occur particularly when the redox state is significantly affected, as in conditions resulting in depletion of GSH or significant alterations of the GSH/GSSG ratio.
Paper: Redox mechanisms in hepatic chronic wound healing and fibrogenesis. Erica Novo, et al. Fibrogenesis Tissue Repair. 2008;1:5-5. PMC2584013, Figure 5
Pathway figure: Reactions of peroxynitrite leading to either apoptotic or necrotic cell death
